Pathway figure: Molecular Alterations in Malignant Pleural Mesothelioma: A Hope for Effective Treatment by Targeting YAP
Paper: Molecular Alterations in Malignant Pleural Mesothelioma: A Hope for Effective Treatment by Targeting YAP. Fatéméh Dubois, et al. Target Oncol. 2022;17(4):407-431. PMC9345804, F1
Candidate Homo sapiens genes, from OCR of the figure and alias matching: EGFR, MTOR, CD44, POLL, CD5

Caption: Cellular processes leading to malignant pleural mesothelioma (MPM) initiation and growth. The asbestos fibers induce MPM by causing chronic inflammation of the parietal pleura recruiting phagocytes []. Phagocytes fail to degrade these fibers, which (i) generates reactive oxygen species (ROS) and nitrogen species resulting in a chronic inflammatory reaction, (ii) alters the DNA molecule of the mesothelial cells, with the appearance of chromosomal aberrations and mutations, (iii) impairs DNA repair mechanisms [, ], and (iv) leads to epigenetic alterations responsible for uncontrolled growth, resistance to apoptosis, and hence the occurrence of MPM [, , , ]. In addition to their action on the DNA of mesothelial cells, asbestos fibers would activate several signaling pathways (MAPK, PI3K/AKT/mammalian target of rapamycin) involved in the survival of mesothelial cells downstream of tyrosine kinase receptors such as the epidermal growth factor (EGF), hepatocyte growth factor, or downstream integrin receptors. In parallel, signaling from growth factor receptors can be reinforced, these receptors often being overexpressed, thus accentuating the stimulation of the Ras association domain family 1 isoform A (RASSF1A)/Hippo signaling pathway, a pathway involved when it functions physiologically in cellular homeostasis. Malignant pleural mesothelioma are lesions rich in T lymphocytes and fibroblasts, but expression of PDL-1 by tumoral mesothelial cells could inhibit CD4+ and CD8+ T-cell activation or lead to T-cell apoptosis, allowing tumor growing []. Finally, the interaction of hyaluronic acid with its main receptor, CD44, regulates matrix assembly, cytoskeleton architecture, cell migration, proliferation and differentiation of cancer stem cells [, ], and activates matrix metalloproteinases (MMPs) involved in tumor progression []. CD cluster of differentiation, ECM extracellular cell matrix, EGFR EGF receptor, MAPK mitogen activated protein kinase, PD-L1 programmed death-ligand 1, PD1 programmed death-1, PI3K phosphoinositide 3-kinase, STAT Signal Transducers and Activators of Transcription
